Organism: Pseudomonas aeruginosa PAO1
Location: Cytoplasmic
General function: protein folding, cellular protein metabolic process, protein peptidyl-prolyl isomerization
Specific function: isomerase activity

Gene Ontology:
Function: isomerase activity
Process: protein folding; cellular protein metabolic process; protein peptidyl-prolyl isomerization

Protein: peptidyl-prolyl cis-trans isomerase C1 Parvulin, PPIase C; Rotamase C (ppiC1, PA1996)